Organism: Homo sapiens
Source: HGNC, mainclass

Members (3):
- GTF2A1, GTF2A1L, GTF2A2

Category: General transcription factor IIA complex subunits